Coenzyme A biosynthesis in Shigella flexneri

Class: Cofactor biosynthesis

Sub-pathway: CoA from (R)-pantothenate
Step 1 of 5: Pantothenate kinase, gene coaA (SF4052), UniProt Q83PC5, EC 2.7.1.33
  (R)-pantothenate + ATP = (R)-4'-phosphopantothenate + ADP + H(+) [RHEA:16373]
  Location: Cytoplasm
  Evidence for the pathway: by sequence model
Step 4 of 5: Phosphopantetheine adenylyltransferase, gene coaD (SF3673), UniProt P0A6I8, EC 2.7.7.3
  (R)-4'-phosphopantetheine + ATP + H(+) = 3'-dephospho-CoA + diphosphate [RHEA:19801]
  Cofactors: Mg(2+)
  Location: Cytoplasm
  Function: Reversibly transfers an adenylyl group from ATP to 4'-phosphopantetheine, yielding dephospho-CoA (dPCoA) and pyrophosphate.
  Evidence for the pathway: by sequence model
Step 5 of 5: Dephospho-CoA kinase, gene coaE (SF0100), UniProt Q7C397, EC 2.7.1.24
  3'-dephospho-CoA + ATP = ADP + CoA + H(+) [RHEA:18245]
  Location: Cytoplasm
  Function: Catalyzes the phosphorylation of the 3'-hydroxyl group of dephosphocoenzyme A to form coenzyme A.
  Evidence for the pathway: by sequence model
